Octhilinone
KEGG compound C18752

[Properties]
- Formula: C11H19NOS
- Exact mass: 213.1187
- Mol weight: 213.34

[Classification]
- Pesticides > Pesticides > Fungicides > Thiazole fungicides

[Cross-references]
- CAS: 26530-20-1
- PubChem: 124489426
- ChEBI: 81936
